HTL1 (SGD:S000006439)
Organism: Saccharomyces cerevisiae S288C
Type: Gene Ontology causal activity model

Annotated activities:
- HTL1 acts in nucleosome disassembly [PMID 16492771]
- HTL1 acts in transcription elongation by RNA polymerase II [PMID 17081996]
Other statements:
- HTL1 (contributes to chromatin binding) [PMID 12417720]
- HTL1 (part of RSC-type complex) [PMID 12417720]